KIAA0040 (Homo sapiens): relations recorded in Comparative Toxicogenomics Database
Gene-to-gene relations here were derived automatically, often by joining two papers through a shared chemical. They need not mean that one gene acts on the other.

KIAA0040 has its expression controlled by NOG [PMID 27188386].
KIAA0040 is affected by 2,3,7,8-tetrachlorodibenzodioxine [PMID 20106945]; 4-\{[(5,5,8,8-tetramethyl-5,6,7,8-tetrahydronaphthalen-2-yl)carbonyl]amino\}benzoic acid [PMID 16982809]; 5-fluorouracil [PMID 16510598]; N(alpha)-methyl-L-tryptophan [PMID 31054353]; Rosiglitazone [PMID 16982809]; Selenium [PMID 19244175]; belinostat [PMID 26272509, 27188386]; benzo[a]pyrene [PMID 27901495]; bis(2-ethylhexyl) phthalate [PMID 31163220]; butanal [PMID 26079696]; cadmium dichloride [PMID 26472689]; cisplatin [PMID 27392435]; cyclosporin A [PMID 20106945]; dorsomorphin [PMID 27188386]; doxorubicin [PMID 29803840]; entinostat [PMID 26272509, 27188386]; irinotecan [PMID 18927307]; iron dichloride [PMID 35984750]; nickel atom [PMID 23195993]; panobinostat [PMID 26272509, 27188386]; paracetamol [PMID 29067470]; perfluorononanoic acid [PMID 32588087]; silicon dioxide [PMID 25351596]; sunitinib [PMID 31533062]; trichostatin A [PMID 24935251].
KIAA0040 is affected by triclosan [PMID 30510588]; valproic acid [PMID 24383497, 26272509, 27188386].